Regulator: AMER1
Type: protein
Organism: Homo sapiens
Identifier: Q5JTC6
Protein name: APC membrane recruitment protein 1

Targets:
- AMER1 up-regulates CSNK1G1 by binding. PMID 21304492
- AMER1 up-regulates the activity of LRP6 by binding. PMID 21304492
- AMER1 up-regulates WT1 by binding. PMID 19416806
- AMER1 down-regulates the activity of CTNNB1 by binding. PMID 21498506
- AMER1 up-regulates APC by relocalization. PMID 23151663
- AMER1 up-regulates the activity of AXIN1 by relocalization; target in GSK3B/Axin/APC. PMID 21304492
- AMER1 up-regulates the activity of GSK3B by relocalization; target in GSK3B/Axin/APC. PMID 21304492
- AMER1 up-regulates the activity of GSK3B/Axin/APC (complex) by relocalization. PMID 21304492